Curated chemical-gene interactions, Comparative Toxicogenomics Database
Organism: Eisenia fetida

Effects on cell and tissue processes:
- the compound affects cellular calcium ion homeostasis (PMID 28319143)
- the compound results in increased cellular response to DNA damage stimulus (PMID 28319143)
- the compound results in increased lipid catabolic process (PMID 28319143)
- the compound results in decreased lysosomal membrane organization, in Lysosomes (PMID 28319143)
- the compound results in decreased peroxidase activity (PMID 28319143)
- the compound affects regulation of mitochondrial membrane potential, in Mitochondria (PMID 28319143)
- the compound results in increased superoxide dismutase activity (PMID 28319143)

Compound: Diethylhexyl Phthalate (MeSH D004051)
